7-cyano-7-deazaguanine biosynthesis in Shewanella loihica (strain ATCC BAA-1088 / PV-4)

Class: Purine metabolism

Member: 7-cyano-7-deazaguanine synthase, gene queC (Shew_2062), UniProt A3QEN0, EC 6.3.4.20
  7-carboxy-7-carbaguanine + NH4(+) + 2 ATP => 7-cyano-7-carbaguanine + 2 AMP + 2 diphosphate + 2 H(+) [RHEA:27982]
  7-carboxy-7-carbaguanine + ATP + H(+) => 7-carboxyadenylyl-7-carbaguanine + diphosphate [RHEA:85175]
  7-carboxyadenylyl-7-carbaguanine + NH4(+) => 7-amido-7-carbaguanine + AMP + 2 H(+) [RHEA:85179]
  7-amido-7-carbaguanine + ATP => 7-iminomethyladenylyl-7-carbaguanine + diphosphate [RHEA:85183]
  7-iminomethyladenylyl-7-carbaguanine => 7-cyano-7-carbaguanine + AMP + H(+) [RHEA:85187]
  Cofactors: Zn(2+)
  Evidence for the pathway: by sequence model
